Organism: Homo sapiens

Receptors in cell-cell communication lists:
FGFR1 (Fibroblast growth factor receptor 1): listed by Baccin 2019 (via LIANA), CellCall (via LIANA), CellChatDB (via LIANA), CellChatDB v2, CellPhoneDB (via LIANA), CellPhoneDB v5, CellTalkDB, Cellinker (via LIANA), ConnectomeDB2025, ICELLNET v2, LIANA consensus, LRdb, NicheNet v1, NicheNet v2, OmniPath ligrecextra, Pavlicev 2017, Ramilowski 2015, connectomeDB2020, iTALK; FGF signalling; secreted signaling; Signaling by Fibroblast growth factor; ligand-receptor; Growth factor: FGF family; secreted ligand; literature supported; growth factor; PMID 4393358, 27458533, 25772309, 16597617, 11486033, 10748122, 14613973
FGFR4 (Fibroblast growth factor receptor 4): listed by Baccin 2019 (via LIANA), CellCall (via LIANA), CellChatDB (via LIANA), CellChatDB v2, CellTalkDB, Cellinker (via LIANA), ConnectomeDB2025, HPMR (via LIANA), ICELLNET v2, LIANA consensus, LRdb, NicheNet v1, NicheNet v2, OmniPath ligrecextra, Pavlicev 2017, Qiao 2014, Ramilowski 2015, connectomeDB2020, iTALK; FGF signalling; secreted signaling; Growth factor: FGF family; secreted ligand; literature supported; stimulation; growth factor; PMID 4393358, 25772309, 16597617, 11486033, 8663044, 1385111
FGFR2 (Fibroblast growth factor receptor 2): listed by Baccin 2019 (via LIANA), CellCall (via LIANA), CellChatDB (via LIANA), CellChatDB v2, CellTalkDB, Cellinker (via LIANA), ConnectomeDB2025, ICELLNET v2, LIANA consensus, LRdb, NicheNet v1, NicheNet v2, OmniPath ligrecextra, Pavlicev 2017, Qiao 2014, Ramilowski 2015, connectomeDB2020, iTALK; FGF signalling; secreted signaling; Growth factor: FGF family; secreted ligand; literature supported; stimulation; growth factor; PMID 4393358, 25772309, 16597617, 11486033, 8663044, 23331499
FGFR3 (Fibroblast growth factor receptor 3): listed by Baccin 2019 (via LIANA), CellCall (via LIANA), CellChatDB (via LIANA), CellChatDB v2, CellTalkDB, Cellinker (via LIANA), ConnectomeDB2025, ICELLNET v2, LIANA consensus, LRdb, NicheNet v1, NicheNet v2, OmniPath ligrecextra, Pavlicev 2017, Qiao 2014, Ramilowski 2015, connectomeDB2020, iTALK; FGF signalling; secreted signaling; Growth factor: FGF family; secreted ligand; literature supported; growth factor; PMID 4393358, 25772309, 16597617, 11486033, 8663044, 9045692
NRP1 (Neuropilin-1): listed by Baccin 2019 (via LIANA), CellTalkDB, Cellinker (via LIANA), ConnectomeDB2025, ICELLNET v2, LIANA consensus, LRdb, NicheNet v1, NicheNet v2, OmniPath ligrecextra, Qiao 2014, Ramilowski 2015, connectomeDB2020, iTALK; Growth factor: FGF family; secreted ligand; inferred from the human pair; literature supported; predicted; growth factor; PMID 15695515, 16597617
FGFRL1 (Fibroblast growth factor receptor-like 1): listed by ConnectomeDB2025, ICELLNET v2, LIANA consensus, NicheNet v1, connectomeDB2020; Growth factor: FGF family; secreted ligand; predicted; PMID 19920134
PIK3CB (Phosphatidylinositol 4,5-bisphosphate 3-kinase catalytic subunit beta isoform): listed by NicheNet v1; predicted

Ligand: FGF4
Protein name: Fibroblast growth factor 4